probable metallo-oxidoreductase (PA3768)

Organism: Pseudomonas aeruginosa PAO1
General function: oxidation-reduction process
Specific function: oxidoreductase activity, copper ion binding